nesprin-1
KEGG ortholog K19326
Symbol: SYNE1

Pathways
  Cytoskeleton in muscle cells (map04820)

Diseases
  Emery-Dreifuss muscular dystrophy (H00563)
  Autosomal recessive spinocerebellar ataxias (H01891)
  Arthrogryposis multiplex congenita (H02299)

Functional classification
  KEGG Orthology (KO) > Brite Hierarchies > Protein families: genetic information processing > Chromosome and associated proteins
  Chromosome and associated proteins > Eukaryotic type > Centrosome formation proteins > LINC complex

Genes in model organisms
  Homo sapiens (human): SYNE1
  Mus musculus (house mouse): Syne1
  Rattus norvegicus (rat): Syne1
  Danio rerio (zebrafish): syne1b, syne1a

Cross-references
  GO: 0051015 0005521

References
  Zhang Q et al. Nesprins: a novel family of spectrin-repeat-containing proteins that localize to the nuclear membrane in multiple tissues. J Cell Sci 114:4485-98 (2001) PMID:11792814
  Stewart-Hutchinson PJ et al. Structural requirements for the assembly of LINC complexes and their function in cellular mechanical stiffness. Exp Cell Res 314:1892-905 (2008) PMID:18396275
